Text mining of the figure suggests these Homo sapiens genes: BAX, TRAF2, XBP1, AGA

Caption: Cell-signaling pathways from the UPR to autophagy and ER stress-induced apoptosis. Conditions of ER stress where unfolded or misfolded proteins build up cause GRP78 to release three major ER stress sensors on the ER membrane: PERK, ATF6, and IRE1, which are then activated. Upon release from GRP78, IRE1 oligomerizes, autophosphorylates, and processes XBP1 mRNA to produce an active transcription factor, spliced XBP1 (sXBP1). sXBP1 activates stress-inducible genes involved in protein folding and protein degradation, including the genes ER degradation-enhancing alpha-mannosidase-like protein (EDEM), protein disulphide isomerase (PDI), and X box-binding protein 1 (XBP1). Active ATF6 translocates to the nucleus and induces the expression of genes with ER response elements in their promoters, including CHOP and XBP1. Activated PERK dimerizes and autophosphorylates itself. Activated PERK phosphorylates and inactivates eIF2α, which suppresses global cap-dependent mRNA translation, but activates ATF4 translation. ATF4 translocates to the nucleus and induces the transcription of genes for amino acid metabolism, redox reactions, CHOP, and GADD34. These responses reduce the unfolded protein load in the ER by reducing the global protein synthesis, by increasing the folding capacity of the ER and by removing misfolded proteins from the ER. Largely through the two pathways of the UPR, the PERK-eIF2α and IRE1-TRAF2-JNK pathways, ER stressors can induce autophagy (orange arrow). Activation of the PERK-eIF2α axis of the UPR pathways was shown to upregulate Atg12, convert LC3-I to LC3-II, and subsequently facilitate autophagosome formation. Activated IRE1α can recruit tumor-necrosis factor receptor associated factor 2 (TRAF2) and apoptosis-signal regulating kinase (ASK1), subsequently activating JNK. Severe ER stress leads to activation of JNK that downregulates the anti-apoptotic protein Bcl-2 by phosphorylating Bcl-2 on the mitochondrial and ER membrane. JNK-mediated phosphorylation of Bcl-2 releases Beclin1 from its inhibitory interaction with Bcl-2 at ER membrane. Freed Beclin1 induces autophagy through the formation of hVPS34 complexes. The first step of autophagy (induction) is activated by ULK complex composed of ULK1, Atg13, FIP200, and Atg20. The nucleation step is mediated by a complex involving VPS34 (also known as PI3KCIII) with either Beclin1-Atg14L-VPS34-p150 or Beclin1-UVRAG-VPS34-p150. The elongation of the phagophore is mediated by two ubiquitin-like conjugation systems that together promote the assembly of the Atg5-Atg12-Atg16L complex and the processing of LC3. The lipidated form of LC3-I (LC3-II) is attached to both faces of the phagophore membrane. ER stress can induce apoptosis through an intrinsic pathway involving cytochrome c release from mitochondria and caspase activation. Autophagy is also induced via JNK activation that releases Beclin1 from its inhibitory interaction with Bcl-2 at the level of ER, via Bcl-2 phosphorylation. UVRAG, UV radiation resistance associated gene protein; VPS, vacuolar protein sorting; ERAD, ER-associated degradation. Modified and adapted by permission from Nature Publishing Group from Ref. .
Paper: Unfolded protein response to autophagy as a promising druggable target for anticancer therapy. Dong Hoon Suh, et al. Ann N Y Acad Sci. 2012 Oct;1271(1):20-32. PMC3499662, F1
Pathway figure: Cell-signaling pathways from the UPR to autophagy and ER stress-induced apoptosis
